citridone B biosynthetic gene cluster (FunBGCs FBGC00167)

Organism: Penicillium sp. PKI-1938
Core enzymes: PKS-NRPS

Genes, in cluster order
- pfpE (QNH68018.1; 533 aa, +): cytochrome P450 monooxygenase PfpE
- pfpB (QNH68019.1; 505 aa, -): cytochrome P450 monooxygenase PfpB
- pfpD (QNH68020.1; 580 aa, +): cytochrome P450 monooxygenase PfpD
- pfpC (QNH68021.1; 320 aa, -): short-chain dehydrogenase/reductase PfpC
- pfpF (QNH68022.1; 445 aa, +): major facilitator superfamily transporter PfpF
- pfpG (QNH68023.1; 766 aa, +): transcriptional factor PfpG
- pfpA (QNH68024.1; 4029 aa, +): polyketide synthase-nonribosomal peptide synthetase PfpA

References: PMID 32779306, doi:10.1002/anie.202008321